Curated chemical-gene interactions, Comparative Toxicogenomics Database
Organism: Homo sapiens

The compound results in decreased activity of protein:
- SLC5A2 (PMID 21215314)

Interactions in context:
- UGT1A9 protein results in increased metabolism of the compound (PMID 36867399)

Effects on cell and tissue processes:
- the compound affects glucose homeostasis, in Plasma (PMID 37409573)
- [[the compound affects glucose metabolic process] which affects glucose homeostasis] which results in decreased abundance of Blood Glucose, in Blood (PMID 31101403, 31161692)
- [the compound results in increased positive regulation of urine volume] which results in increased export of and results in decreased abundance of Glucose, in Urine (PMID 36867399)
- the compound affects regulation of blood pressure, in Blood (PMID 31101403, 31161692, 31297965)
- the compound affects regulation of glomerular filtration, in Blood (PMID 36178197, 37409573)

Compound: bexagliflozin (MeSH C000705992)
